Curated chemical-gene interactions, Comparative Toxicogenomics Database
Organism: organism not stated

Interactions in context:
- the compound binds to and results in increased activity of HTR2C protein (PMID 19107466, 19347958)

Compound: 1,2,3,4,8,9,10,10a-octahydro-7bH-cyclopenta(b)(1,4)diazepino(6,7,1hj)indole (MeSH C501656)
